Pathway: tricarboxylic acid cycle
Organism: Caenorhabditis elegans

Class: Carbohydrate metabolism

Member: Succinate dehydrogenase cytochrome b560 subunit, mitochondrial, gene mev-1, UniProt P41956
  Cofactors: heme
  Location: Mitochondrion inner membrane; Multi-pass membrane protein
  Function: Membrane-anchoring subunit of succinate dehydrogenase (SDH) that is involved in complex II of the mitochondrial electron transport chain and is responsible for transferring electrons from succinate to ubiquinone (coenzyme Q) (By similarity). Mediates resistance to enteropathogenic E.coli infection (PubMed:16091039).
Member: Putative succinate dehydrogenase [ubiquinone] cytochrome b small subunit, mitochondrial, gene sdhd-1, UniProt O62215
  Location: Mitochondrion inner membrane; Multi-pass membrane protein
  Function: Membrane-anchoring subunit of succinate dehydrogenase (SDH) that is involved in complex II of the mitochondrial electron transport chain and is responsible for transferring electrons from succinate to ubiquinone (coenzyme Q).

Sub-pathway: isocitrate from oxaloacetate
Step 1 of 2: Probable citrate synthase, mitochondrial, gene cts-1, UniProt P34575, EC 2.3.3.16
  oxaloacetate + acetyl-CoA + H2O = citrate + CoA + H(+) [RHEA:16845]
  Location: Mitochondrion matrix
Step 2 of 2: Probable aconitate hydratase, mitochondrial, gene aco-2, UniProt P34455, EC 4.2.1.3
  citrate = D-threo-isocitrate [RHEA:10336]
  Cofactors: [4Fe-4S] cluster
  Location: Mitochondrion
  Function: Catalyzes the isomerization of citrate to isocitrate via cis-aconitate.

Sub-pathway: succinate from succinyl-CoA (ligase route)
Step 1 of 1: Succinate--CoA ligase [ADP-forming] subunit beta, mitochondrial, gene suca-1, UniProt P53588, EC 6.2.1.5
  succinate + ATP + CoA = succinyl-CoA + ADP + phosphate [RHEA:17661]
  Cofactors: Mg(2+)
  Location: Mitochondrion
  Evidence for the pathway: by sequence model
Step 1 of 1: Succinate--CoA ligase [GDP-forming] subunit beta, mitochondrial, gene sucg-1, UniProt P53589, EC 6.2.1.4
  GTP + succinate + CoA = succinyl-CoA + GDP + phosphate [RHEA:22120]
  Cofactors: Mg(2+)
  Location: Mitochondrion
  Function: GTP-specific succinyl-CoA synthetase functions in the citric acid cycle (TCA), coupling the hydrolysis of succinyl-CoA to the synthesis of GTP and thus represents the only step of substrate-level phosphorylation in the TCA. The beta subunit provides nucleotide specificity of the enzyme and binds the substrate succinate, while the binding sites for coenzyme A and phosphate are found in the alpha subunit.
  Evidence for the pathway: by sequence model
Step 1 of 1: Succinate--CoA ligase [ADP/GDP-forming] subunit alpha, mitochondrial, gene sucl-1, UniProt P53596, EC 6.2.1.4, 6.2.1.5
  succinate + ATP + CoA = succinyl-CoA + ADP + phosphate [RHEA:17661]
  GTP + succinate + CoA = succinyl-CoA + GDP + phosphate [RHEA:22120]
  Location: Mitochondrion
  Evidence for the pathway: by sequence model

Sub-pathway: fumarate from succinate (eukaryal route)
Step 1 of 1: Succinate dehydrogenase [ubiquinone] flavoprotein subunit, mitochondrial, gene sdha-1, UniProt Q09508, EC 1.3.5.1
  a quinone + succinate = fumarate + a quinol [RHEA:40523]
  Cofactors: FAD
  Location: Mitochondrion inner membrane; Peripheral membrane protein; Matrix side
  Function: Flavoprotein (FP) subunit of succinate dehydrogenase (SDH) that is involved in complex II of the mitochondrial electron transport chain and is responsible for transferring electrons from succinate to ubiquinone (coenzyme Q).
  Evidence for the pathway: by similarity
Step 1 of 1: Succinate dehydrogenase [ubiquinone] iron-sulfur subunit, mitochondrial, gene sdhb-1, UniProt Q09545, EC 1.3.5.1
  a quinone + succinate = fumarate + a quinol [RHEA:40523]
  Cofactors: [2Fe-2S] cluster, [3Fe-4S] cluster, [4Fe-4S] cluster
  Location: Mitochondrion inner membrane; Peripheral membrane protein; Matrix side
  Function: Iron-sulfur protein (IP) subunit of succinate dehydrogenase (SDH) that is involved in complex II of the mitochondrial electron transport chain and is responsible for transferring electrons from succinate to ubiquinone (coenzyme Q).

Sub-pathway: (S)-malate from fumarate
Step 1 of 1: Probable fumarate hydratase, mitochondrial, gene fum-1, UniProt O17214, EC 4.2.1.2
  (S)-malate = fumarate + H2O [RHEA:12460]
  Location: Mitochondrion matrix. Cytoplasm
  Function: Catalyzes the reversible stereospecific interconversion of fumarate to L-malate. In mitochondrion, catalyzes the hydration of fumarate to L-malate in the tricarboxylic acid (TCA) cycle to facilitate a transition step in the production of energy in the form of NADH.
  Evidence for the pathway: by similarity
